IKZF5 (IKAROS family zinc finger 5 (Pegasus))
Signalling relations curated in SPIKE. Organism: Homo sapiens.

Interacts with: LDOC1 (IP) [PMID 16189514]; IKZF2 (IP) [PMID 16189514]; IKZF3 (IP) [PMID 16189514]; CCDC85B (Y2H) [PMID 16189514]; IKZF5 (Y2H) [PMID 16189514]; IKZF5 (Y2H) [PMID 16189514]